Ziprasidone H1-Antihistamine Blood Vessel Constriction Action Pathway (SMP0175049, PW176736)

Organism: Homo sapiens
Category: Metabolite Pathway / Drug Action

Summary
Ziprasidone is a weak H1-antihistamine. H1-antihistamines interfere with the agonist action of histamine at the H1 receptor and are administered to attenuate inflammatory process in order to treat conditions such as allergic rhinitis, allergic conjunctivitis, and urticaria. H1-antihistamines act on H1 receptors in T-cells to inhibit the immune response, in blood vessels to constrict dilated blood vessels, and in smooth muscles of lungs and intestines to relax those muscles. Allergies causes blood vessel dilation which causes swelling (edema) and fluid leakage. Ziprasidone inhibits the H1 histamine receptor on blood vessel endothelial cells. This normally activates the Gq signalling cascade which activates phospholipase C which catalyzes the production of Inositol 1,4,5-trisphosphate (IP3) and Diacylglycerol (DAG). Because of the inhibition, IP3 doesn't activate the release of calcium from the sarcoplasmic reticulum, and DAG doesn't activate the release of calcium into the cytosol of the endothelial cell. This causes a low concentration of calcium in the cytosol, and it, therefore, cannot bind to calmodulin. Calcium bound calmodulin is required for the activation of the calmodulin-binding domain of nitric oxide synthase. The inhibition of nitric oxide synthesis prevents the activation of myosin light chain phosphatase. This causes an accumulation of myosin light chain-phosphate which causes the muscle to contract and the blood vessel to constrict, decreasing the swelling and fluid leakage from the blood vessels caused by allergens.

Proteins
Protein kinase C alpha type (PRKCA, P17252); Histamine H1 receptor (HRH1, P35367); Nitric oxide synthase, endothelial (NOS3, P29474); Voltage-dependent P/Q-type calcium channel subunit alpha-1A (CACNA1A, O00555); Voltage-dependent L-type calcium channel subunit beta-1 (CACNB1, Q02641); Voltage-dependent calcium channel subunit alpha-2/delta-2 (CACNA2D2, Q9NY47); Inositol 1,4,5-trisphosphate receptor type 1 (ITPR1, Q14643); Myosin light chain 3 (MYL3, P08590); Calmodulin-1 (CALM1, P0DP23); Myosin light chain kinase, smooth muscle (MYLK, Q15746); Phospholipase; Calmodulin

Genes in the diagram
GNAQ, PLCB1, PPP1CB

Compounds and other labels in the diagram
Activation; Calcium; Citrulline; diacylglycerol; FAD; Flavin Mononucleotide; Histamine; Hydrogen Ion; Inhibition; Inositol 1,4,5-trisphosphate; L-Arginine; Magnesium; Manganese; NADP; NADPH; Nitric oxide; Oxygen; Phosphatidylinositol 4,5-bisphosphate; Protein; Tetrahydrobiopterin; Water; Ziprasidone

References
PMID 22035879, PMID 7913608, PMID 2174351, PMID 26499181, PMID 2890562, PMID 6701456, PMID 6387510, PMID 1678430, PMID 6449094, PMID 29126136, PMID 6385987, PMID 7925473, PMID 12508121, PMID 3417683, PMID 3357795, PMID 2789520, PMID 11118617